Caption: Signaling pathways more recently proposed to TLE epileptogenesis and associated conditions. (A) Role of miRNA in pharmacoresistant epilepsy (). Binding of miR-153 blocks the translation of hypoxia-inducible factor 1α (HIF-1α) mRNA. Without limitation of miR-153, HIF-1α mRNA is translated, and HIF-1α protein transports to the nucleus, binding to the multidrug resistance gene 1 (MDR1) gene as a transcriptional regulator. When MDR1 mRNA enters cytoplasm, it translates into P-glycoprotein, which combines to the cell membrane pumping antiseizure drugs (ASDs) out of the cell. Existence of miR-145 and miR-451 can inhibit translation of MDR1 mRNA by binding to its 3' untranslated region, thus decreasing expression of P-glycoprotein. (B) D-serine synthesis and release pathway (). Activation of presynaptic neurons induce the release of glutamate, which bind to AMPA receptors on neighboring astrocytes to release D-serine. D-serine is transformed from L-serine by serine racemase (SR). N-methyl-D-aspartate receptor (NMDAR)-containing GluN2A subunits are major binding sites of D-serine. Glycine competes with D-serine for the binding of GluN2B. (C) Reactive Oxygen Species (ROS) signaling in mitochondria (). Respiratory chain exists on the inner membrane of mitochondria and is composed of five subunits (I, II, III, IV, V). Unit IV of respiratory chain is also known as cytochrome c oxidase (CCO), it reduces oxygen into water through electron transport. Electron transport further produces ATP and ROS. The oxidative stress associated with ROS will change the level of NF-kB, AP1, and cAMP, and these factors are actively involved in gene translation and expression and may result in cell death. AP1, activator protein 1; ATP, adenosine triphosphate; CCO, cytochrome c oxidase; CytC, cytochrome C; H+, hydrogen ions; cAMP, cyclic adenosine monophosphate; NF-kB, nuclear factor kappa B; NO, nitric oxide. (D) Hypotheses for tau pathology on cognitive impairment and epileptogenesis in TLE (). Seizures induce the activation of surface receptors, involving excitatory neurotransmitter receptors, which further activates the mTOR pathway leading to an increase in endoplasmic reticulum (ER) stress and oxidative stress. These chronic stresses will result in neuronal death and subsequent cognitive impairment. p70S6K, a ribosomal protein kinase downstream of activated mTOR, stimulates the synthesis of tau and BACE1 proteins directly phosphorylates tau (circled P). Cellular stress also induce activation of pro-apoptotic JNK, and inhibiting PP2A activity. PP2A is a major tau phosphatase and can decrease tau phosphorylation upon activation. Figures were modified with permission.
Paper: Pathological Targets for Treating Temporal Lobe Epilepsy: Discoveries From Microscale to Macroscale. Jing You, et al. Front Neurol. 2021;12:779558. PMC8777077, F2
Pathway figure: Pathological Targets for Treating Temporal Lobe Epilepsy: Discoveries From Microscale to Macroscale
